MAPK group
Homo sapiens, Phospho.ELM

Substrates and sites (29):
- BCL2 (BCL2 apoptosis regulator): T69; S70; S87
- CCNB1 (cyclin B1): S126 SPEPILVDTASPSPMETSGCA; S128 EPILVDTASPSPMETSGCAPA; PMID 12447691
- CDKN1A (cyclin dependent kinase inhibitor 1A): T57 ERWNFDFVTETPLEGDFAWER; S130 VPRSGEQAEGSPGGPGDSQGR; PMID 12058028
- CEBPB (CCAAT enhancer binding protein beta): T235 STSSSSSPPGTPSPADAKAPP; PMID 8384717
- CEBPE (CCAAT enhancer binding protein epsilon): T74 PEARGLKGPGTPAFPHYLPPD; PMID 9032264
- ENSP00000328213: S59 VTYEGSNPPASPLQDNLVIAL; PMID 11847223
- ESR1 (estrogen receptor 1): S118 LMLLHPPPQLSPFLQPHGQQV; T311 SKKNSLALSLTADQMVSALLD; PMID 12093745, 12118371, 12138194
- ETS1 (ETS proto-oncogene 1, transcription factor): T38 DMECADVPLLTPSSKEMMSQA; PMID 8761310
- FOS (Fos proto-oncogene, AP-1 transcription factor subunit): S374 SNEPSSDSLSSPTLLAL; PMID 8248197
- GRK2 (G protein-coupled receptor kinase 2): S670 RVPKMKNKPRSPVVELSKVPL; PMID 10727525
- HSF1 (heat shock transcription factor 1): S307 VKEEPPSPPQSPRVEEASPGR; PMID 8940068
- LIFR (LIF receptor subunit alpha): S1044 VNTWNLVSPDSPRSIDSNSEI; PMID 7777512
- MAPK6 (mitogen-activated protein kinase 6): S189 DPHYSHKGHLSEGLVTKWYRS; PMID 8621539
- MAPKAPK2 (MAPK activated protein kinase 2): T25 PAPAPPPQPPTPALPHPPAQP; T222 KETTSHNSLTTPCYTPYYVAP; S272 PFYSNHGLAISPGMKTRIRMG; T334 WIMQSTKVPQTPLHTSRVLKE; PMID 8846784
- MEF2C (myocyte enhancer factor 2C): S387 SSNLSLPSTQSLNIKSEPVSP; PMID 9069290
- MYB (MYB proto-oncogene, transcription factor): S532 LLKKIKQEVESPTDKSGNFFC; PMID 8960373
- MYLK (myosin light chain kinase): S16 LVASSHISKTSLSVDPSRVDS; PMID 11964068
- NR3C1 (nuclear receptor subfamily 3 group C member 1): S226 DLLIDENCLLSPLAGEDDSFL; PMID 9199329
- P68431: S29 KQLATKAARKSAPATGGVKKP; PMID 11278789
- PLA2G4A (phospholipase A2 group IVA): S505 GLNLNTSYPLSPLSDFATQDS; PMID 9468497
- PPARA (peroxisome proliferator activated receptor alpha): S12 VDTESPLCPLSPLEAGDLESP; S21 LSPLEAGDLESPLSEEFLQEM; PMID 10187842
- RCAN1 (regulator of calcineurin 1): S112 DKQFLISPPASPPVGWKQVED; PMID 12063245
- RPS6KA1 (ribosomal protein S6 kinase A1): T359 FYFDTEFTSRTPKDSPGIPPS; S363 TEFTSRTPKDSPGIPPSAGAH; PMID 9430688
- RXRA (retinoid X receptor alpha): T82 MGPHSMSVPTTPTLGFSTGSP; S260 VEANMGLNPSSPNDPVTNICQ; PMID 12048211, 10377179
- SNTA1 (syntrophin alpha 1): S193 TSVGWDSPPASPLQRQPSSPG; S201 PASPLQRQPSSPGPTPRNFSE; PMID 10212242
- STMN1 (stathmin 1): S25 ASGQAFELILSPRSKESVPEF; S38 SKESVPEFPLSPPKKKDLSLE; PMID 8245003, 8325880
- STMN2 (stathmin 2): S62 QAFELILKPPSPISEAPRTLA; S73 PISEAPRTLASPKKKDLSLEE; PMID 11718727
- TCF3 (transcription factor 3): T355 SSNNFSSSPSTPVGSPQGLAG; PMID 14592976
- TP53 (tumor protein p53): T55 LSPDDIEQWFTEDPGPDEAPR; PMID 11409876
